Kinetic measurements of one enzymatic reaction
Bos taurus: isocitrate dehydrogenase (NADP+) (EC 1.1.1.42), IDH1 (Q9XSG3). Source: Spectroscopic evidence for ligand-induced conformational change in NADP+:isocitrate dehydrogenase (PMID 2211654).
  forward direction; tissue mammary gland; cofactor Mn2+; Kd(D-Isocitrate) 2.6e-06 M, concentration(IDH1) 1.24e-05 M, concentration(D-Isocitrate) 4.1e-05 M, concentration(Mn2+) 0.00028 M

Reaction: D-Isocitrate + IDH1 <-> Enzyme-ligand complex (SABIO-RK)